Voltage-dependent anion-selective channel protein 1 (gene VDAC1, UniProt P21796, HMDBP02507, locus 5q31); also called Outer mitochondrial membrane protein porin 1, Plasmalemmal porin, Porin 31HL, Porin 31HM, VDAC-1, hVDAC1

Organism: Homo sapiens
Type: enzyme
Location: Cell membrane; Mitochondrion outer membrane
General function: Involved in voltage-gated anion channel activity
Specific function: Forms a channel through the mitochondrial outer membrane and also the plasma membrane. The channel at the outer mitochondrial membrane allows diffusion of small hydrophilic molecules; in the plasma membrane it is involved in cell volume regulation and apoptosis. It adopts an open conformation at low or zero membrane potential and a closed conformation at potentials above 30-40 mV. The open state has a weak anion selectivity whereas the closed state is cation-selective. May participate in the formation of the permeability transition pore complex (PTPC) responsible for the release of mitochondrial products that triggers apoptosis
Domains: Porin_3 (PF01459)

Gene Ontology
Component: organelle membrane; membrane; mitochondrial outer membrane; mitochondrial membrane; cell part
Function: transmembrane transporter activity; voltage-gated anion channel activity; voltage-gated ion channel activity; ion channel activity; ion transmembrane transporter activity; substrate-specific transmembrane transporter activity; transporter activity
Process: establishment of localization; transport; ion transport; transmembrane transport; anion transport

References
PMID 14702039, PMID 15489334, PMID 15592455, PMID 19608861, PMID 18669648, PMID 18691976, PMID 15302935, PMID 17081983, PMID 18088087, PMID 19413330, PMID 18083107, PMID 15372022, PMID 19007248, PMID 16565220, PMID 8420959, PMID 10501981, PMID 10772903, PMID 2559745, PMID 1657034, PMID 7685903, PMID 7539795, PMID 10661876, PMID 11845315, PMID 15033708, PMID 16201016, PMID 18832158, PMID 18755977